Relations of Homo sapiens FAM90A1 in Comparative Toxicogenomics Database, through Pathway Commons

FAM90A1 is affected by Licochalcone B [PMID 33647349]; aflatoxin B1 [PMID 21641981, 22100608]; aldehyde [PMID 25014914]; aristolochic acid A [PMID 33212167]; benzo[a]pyrene [PMID 27901495]; butanal [PMID 26079696]; lithium chloride [PMID 23527032]; melphalan [PMID 22363485]; pentanal [PMID 26079696]; propanal [PMID 26079696]; silicon dioxide [PMID 23806026]; sodium arsenite [PMID 29301061]; valproic acid [PMID 29154799]; versicolorin A [PMID 32106047].